# Indole-3-acetate + Oxygen <=> 2-Formaminobenzoylacetate
KEGG reaction R03097

Equation
Indole-3-acetate + Oxygen <=> 2-Formaminobenzoylacetate

Compounds
* Oxygen (C00007, O2)
* Indole-3-acetate (C00954, C10H9NO2)
* 2-Formaminobenzoylacetate (C05835, C10H9NO4)

Substrate-product pairs
* Indole-3-acetate / 2-Formaminobenzoylacetate (RC00356)

Pathways
* Tryptophan metabolism (map00380)

Enzymes
* (EC 1.13.11.-)
